Reaction: isocitrate(3-) [side 1] = isocitrate(3-) [side 2]
Mass and charge balanced. Transport between compartments.

The same reaction in each source database:
- BiGG: Isocitrate [model boundary] = Isocitrate [chloroplast]
- BiGG: Isocitrate [model boundary] = Isocitrate [extracellular]
- BiGG: Isocitrate [cytosol] = Isocitrate [peroxisome]
- BiGG: Isocitrate [periplasm] = Isocitrate [extracellular]
- BiGG: Isocitrate [cytosol] = Isocitrate [extracellular]
- BiGG: Isocitrate [cytosol] = Isocitrate [periplasm]
- ModelSEED: Isocitrate [inside] = Isocitrate [outside]
- VMH: Isocitrate [cytosol] => Isocitrate [peroxisome]
- VMH: Isocitrate [extracellular] => Isocitrate [cytosol]

Names: DM icit; Isocitrate exchange; Isocitrate shuttle; Citrate transport via diffusion extracellular to periplasm; Transport of Isocitrate; Isocitrate transport periplasm; isocitrate transport, external; ICITtex; TR_met1145_c_v; R_TCX16

Source identifiers: BiGG DM_icit_h, BiGG EX_icit_e, BiGG ICITt_x, BiGG ICITtex, BiGG ICITtr, BiGG ICITtupp, ModelSEED rxn12803, ModelSEED rxn32020, ModelSEED rxn34296, VMH HMR_6986, VMH ICITtr
MetaNetX MNXR100788
